IBA57
Organism: Homo sapiens

Complexes listed under this subunit:
ISCA2-IBA57 mitochondrial iron-sulfur protein assembly complex: IBA57 x2, ISCA2 x2 [ComplexPortal; PMID 31831856, 14755292]